MNXR202031: reaction in the MetaNetX namespace

Reaction: NADH (MNXM10) + menaquinone-4 (MNXM1371049) + H(+) (MNXM1) = menaquinol-4 (MNXM819046) + NAD(+) (MNXM8)
Mass and charge balanced.

The same reaction in each source database:
- Rhea 74079: menaquinone-4 + NADH + H(+) = menaquinol-4 + NAD(+)
